# UHMK1

Organism: Mus musculus
Source: iPTMnet
Note: the organism is that of the substrates

Substrates (phosphorylation sites) (1):
- Cdkn1b (cyclin dependent kinase inhibitor 1B): S10 (UniProt); PMID 12093740
